Sketch map of C
Sigma Factor Regulated Cellular Response in a Non-solvent Producing Clostridium beijerinckii Degenerated Strain: A Comparative Transcriptome Analysis. Yan Zhang, et al. Front Microbiol. 2017;8:23. PMC5276810, FIGURE 4

Sketch map of C. beijerinckii NCIMB DG-8052 cell metabolic processes (A), glycolysis pathway (B) and solventogenic pathway (C). Blue color indicates the down-regulated function/gene; red color indicates the up-regulated function/gene.
